Subunit: GSK3B
Organism: Homo sapiens

Complexes listed under this subunit:
- APC, GSK3B [KEGG-MEDICUS]
- GSK3B, AXIN2 [KEGG-MEDICUS]
- APC, GSK3B, AXIN2 [KEGG-MEDICUS]
- AXIN1, LRP6, GSK3B [PDB; PDB:4nm5, PDB:4nm7]
- GSK3B/Axin/APC: AXIN1, APC, GSK3B [KEGG-MEDICUS, SIGNOR]
- FBXW7-CDX2-GSK3B complex: GSK3B, FBXW7, CDX2 [CORUM; PMID 27470268]
- AXIN1-GID8-GSK3B complex: AXIN1, GSK3B, GID8 [CORUM; PMID 28829046]
- FBXW7-CSF3R-GSK3B complex: GSK3B, FBXW7, CSF3R [CORUM; PMID 23820376]
- Prune-GSK3beta complex: GSK3B, PRUNE1 [CORUM, Compleat; PMID 17103319]
- FoxM1-Axin-GSK3beta complex: AXIN1, GSK3B, FOXM1 [CORUM; PMID 26912724]
- TSC2-GSK3-AXIN-DVL complex: DVL1, AXIN1, TSC2, GSK3B [CORUM; PMID 15972957]
- Nuclear export complex FRAT2-GSK3B: FRAT2, GSK3B [ComplexPortal; PMID 14755292]
- GSKIP-GSK3B-PRKAR2A complex: PRKAR2A, GSK3B, GSKIP [CORUM; PMID 27484798, 20007971]
- TSC (TSC1, TSC2, AXIN, GSK3) complex: AXIN1, TSC2, GSK3B, TSC1 [CORUM; PMID 15972957]
- Axin-Dvl-Gsk complex: DVL1, DVL2, AXIN1, GSK3A, GSK3B, DVL3 [Compleat; PMID 10428961]
- PRKAR2A-GSKIP-GSK3B-DNM1L complex: DNM1L, PRKAR2A, GSK3B, GSKIP [CORUM; PMID 25920809]
- GSK3B x2 [PDB; PDB:1q3d, PDB:5f94, PDB:5kpl, PDB:6hk4, PDB:3f7z, PDB:8djd, PDB:3q3b, PDB:7z1f]
- AXIN1, GSK3B [KEGG-MEDICUS, PDB; PDB:1o9u, PDB:4b7t, PDB:7sxh, PDB:4nm0, PDB:4nm3, PDB:7sxj, PDB:3zdi]
- AKT2 x2, GSK3B x2 [PDB; PDB:2jdo, PDB:3e8d, PDB:1o6k, PDB:2jdr, PDB:2xh5, PDB:3e88, PDB:2x39, PDB:2uw9]
- AKT1 x2, GSK3B x2 [PDB; PDB:3mv5, PDB:3qkl, PDB:3cqu, PDB:3cqw, PDB:4ekk, PDB:3ow4, PDB:6buu, PDB:3qkk]
- Quaternary complex (Dvl, Gsk3b, Frat1, Axin1): DVL1, DVL2, AXIN1, GSK3A, GSK3B, FRAT1, DVL3 [Compleat; PMID 10428961]
- beta-catenin destruction complex: AXIN1, APC, GSK3A, GSK3B, SIAH1, CACYBP [Compleat; PMID 19366350, 16085652, 16188939, 19759537]
- Beta-catenin destruction core complex, APC-AXIN2-GSK3B variant: APC, CSNK1A1, GSK3B, AXIN2 [ComplexPortal; PMID 23169527, 25200911, 14755292]
- Beta-catenin destruction core complex, APC2-AXIN2-GSK3B variant: APC2, CSNK1A1, GSK3B, AXIN2 [ComplexPortal; PMID 23169527, 25200911, 14755292]
- Nuclear export complex FRAT1-GSK3B: GSK3B x2, FRAT1 x2 [ComplexPortal, PDB, hu.MAP2; PMID 14755292; PDB:5oy4, PDB:3zrk, PDB:4afj, PDB:3ZRK, PDB:3zrl, PDB:1gng, PDB:1GNG, PDB:3zrm]
- Beta-catenin destruction core complex, APC2-AXIN1-GSK3B variant: AXIN1, APC2, CSNK1A1, GSK3B [ComplexPortal; PMID 25200911, 14755292; PDB:1o9u, PDB:4b7t, PDB:4nm0, PDB:4nm3, PDB:4nu1, PDB:3zdi]
- Beta-catenin destruction core complex, APC-AXIN1-GSK3B variant: AXIN1, APC, CSNK1A1, GSK3B [ComplexPortal; PMID 23169527, 25200911, 14755292; PDB:1o9u, PDB:4b7t, PDB:1emu, PDB:4nm0, PDB:4nm3, PDB:4nu1, PDB:3zdi]